Pathway: L-isoleucine biosynthesis
Organism: Photorhabdus laumondii subsp. laumondii (strain DSM 15139 / CIP 105565 / TT01) (Photorhabdus luminescens subsp. laumondii)

Class: Amino-acid biosynthesis

Sub-pathway: L-isoleucine from 2-oxobutanoate
Step 2 of 4: Ketol-acid reductoisomerase (NADP(+)), gene ilvC (plu4668), UniProt Q7MYK9, EC 1.1.1.86
  (2R)-2,3-dihydroxy-3-methylbutanoate + NADP(+) = (2S)-2-acetolactate + NADPH + H(+) [RHEA:22068]
  (2R,3R)-2,3-dihydroxy-3-methylpentanoate + NADP(+) = (S)-2-ethyl-2-hydroxy-3-oxobutanoate + NADPH + H(+) [RHEA:13493]
  Cofactors: Mg(2+)
  Function: Involved in the biosynthesis of branched-chain amino acids (BCAA). Catalyzes an alkyl-migration followed by a ketol-acid reduction of (S)-2-acetolactate (S2AL) to yield (R)-2,3-dihydroxy-isovalerate. In the isomerase reaction, S2AL is rearranged via a Mg-dependent methyl migration to produce 3-hydroxy-3-methyl-2-ketobutyrate (HMKB). In the reductase reaction, this 2-ketoacid undergoes a metal-dependent reduction by NADPH to yield (R)-2,3-dihydroxy-isovalerate.
  Evidence for the pathway: by sequence model
Step 3 of 4: Dihydroxy-acid dehydratase, gene ilvD (plu4682), UniProt Q7MYJ5, EC 4.2.1.9
  (2R)-2,3-dihydroxy-3-methylbutanoate => 3-methyl-2-oxobutanoate + H2O [RHEA:24809]
  (2R,3R)-2,3-dihydroxy-3-methylpentanoate => (S)-3-methyl-2-oxopentanoate + H2O [RHEA:27694]
  Cofactors: [2Fe-2S] cluster, Mg(2+)
  Evidence for the pathway: by sequence model
